Pathway figure: (Left) Initial biosynthetic pathway for the formation of a lipofuscin fluorophore A2E in photoreceptor outer segment (OS) and its structure as a component of lipofuscin (LF) in the RPE cell
Paper: Lipofuscin, Its Origin, Properties, and Contribution to Retinal Fluorescence as a Potential Biomarker of Oxidative Damage to the Retina. Małgorzata B. Różanowska, et al. Antioxidants (Basel). 2023 Dec;12(12). PMC10740933, F3
Automatic matches of the figure's words to Homo sapiens gene names (unchecked): ATR, RPE, SAMD9L

Caption: (Left) Initial biosynthetic pathway for the formation of a lipofuscin fluorophore A2E in photoreceptor outer segment (OS) and its structure as a component of lipofuscin (LF) in the RPE cell. All-trans-retinaldehyde (ATR) hydrolysed from opsin binds to a highly abundant outer segment phospholipid, phosphatidylethanolamine (PE), forming N-retinylidene phosphatidylethanolamine (NRPE). The binding of another molecule of ATR to NRPE results in the A2PE. Upon lysosomal cleavage of A2PE by phospholipase D in the RPE, A2E is formed. R1 and R2 stand for various fatty acids. (Right) Other bisretinoids that can be formed in the OS and RPE: ATR dimer-PE (ATRdi-PE), A2-dihydropyridine-PE (A2-DHP-PE), lyso A2PE, A2-glycerophosphoethanolamine (A2-GPE), ATR dimer-E (ATRdi-E), A2-dihydropyridine-E (A2-DHP-E), A2E isomer (isoA2E), and ATR dimer (ATRdi). Modified from [94,127]
